Malonyl-CoA biosynthesis in Burkholderia ambifaria (strain MC40-6)

Class: Lipid metabolism

Sub-pathway: malonyl-CoA from acetyl-CoA
Step 1 of 1: Acetyl-coenzyme A carboxylase carboxyl transferase subunit alpha, gene accA (BamMC406_1981), UniProt B1YSM6, EC 2.1.3.15
  N(6)-carboxybiotinyl-L-lysyl-[protein] + acetyl-CoA = N(6)-biotinyl-L-lysyl-[protein] + malonyl-CoA [RHEA:54728]
  Location: Cytoplasm
  Function: Component of the acetyl coenzyme A carboxylase (ACC) complex. First, biotin carboxylase catalyzes the carboxylation of biotin on its carrier protein (BCCP) and then the CO(2) group is transferred by the carboxyltransferase to acetyl-CoA to form malonyl-CoA.
  Evidence for the pathway: by sequence model
